MNXR164196: reaction in the MetaNetX namespace

Reaction: FADH2 (MNXM1105762) + 3 H(+) (MNXM1) + O2 (MNXM735438) + chloride (MNXM735978) + O-[S-(5-chloropyrrole-2-carbonyl)pantetheine-4'-phosphoryl]serine residue (MNXM742330) = FAD (MNXM1364149) + O-[S-(4,5-dichloropyrrole-2-carbonyl)pantetheine-4'-phosphoryl]serine residue (MNXM742329) + 2 H2O (WATER)
Mass and charge balanced.

The same reaction in each source database:
- MetaCyc RXN-19082: a 5-chloro-1H-pyrrole-2-carbonyl-[PltL prolyl-carrier protein] + chloride + dioxygen + FADH2 => a 4,5-dichloro-1H-pyrrole-2-carbonyl-[PltL prolyl-carrier protein] + 2 H2O + FAD
